Pathway figure: Non-Secreted Clusterin Isoforms Are Translated in Rare Amounts from Distinct Human mRNA Variants and Do Not Affect Bax-Mediated Apoptosis or the NFKB Signaling Pathway
Paper: Non-Secreted Clusterin Isoforms Are Translated in Rare Amounts from Distinct Human mRNA Variants and Do Not Affect Bax-Mediated Apoptosis or the NF-κB Signaling Pathway. Hans Prochnow, et al. PLoS One. 2013;8(9):e75303. PMC3779157, F8

Caption: (A) A CLU-specific Western blot of cell lysate of MG‑132-treated HEK‑293 cells is shown. All detectable protein bands can be assigned to distinct CLU forms with different properties and subcellular localization (1 determined MWs of secretory CLU forms according to Kapron et al. []). (B) Model depicting the synthesis of CLU isoforms in unstressed and stressed HEK-293 cells. Under unstressed conditions, the dominant isoform sCLU is translated from variant 1, which accounts virtually for the total CLU mRNA amount. Cytosolic CLU1‑449 (‘mistranlocated’ sCLU pre-pro-protein) and CLU21‑449 (translated from exon 2 CUG) are not detectable due to presumably low expression and proteasomal degradation. CLU34‑449 is translated from exon 3 AUG on variant 1 and from variant 1 [Δex2]. Although CLU34‑449 is not proteasomally degraded, it is not detectable in unstressed cells reflecting its low expression level. Induction of cellular stress (MG-132, heat) induces transcriptional upregulation of variant 1 and its splicing to variant 1 [Δex2] leading to enhanced synthesis of all CLU isoforms. Further, the ‘mistranslocation’ of CLU1‑449 to the cytosol is increased. In the case of proteotoxic stress induced by MG-132, diminished proteasomal degradation of CLU1‑449 and CLU21‑449 further promotes their accumulation. Altogether these events generate amounts of the rare cytosolic CLU isoforms that are detectable in Western Blot analyses. They account for 3.6% ± 1.6% (mean ± SD, n=5) of total cell-associated CLU in stressed cells as determined by densitometric quantification of corresponding bands. Note that different expression levels (from low to high) are indicated by the different line width of arrows (from dashed to bold). Variants 2 and 3 are not illustrated because they are expressed in very low amounts and virtually do not contribute to the synthesis of any CLU isoform.
